Reaction catalysed:
- UDP-4-amino-4,6-dideoxy-N-acetyl-beta-L-altrosamine + acetyl-CoA = UDP-2,4-diacetamido-2,4,6-trideoxy-beta-L-altrose + CoA + H(+)
Rhea reactions: UDP-4-amino-4,6-dideoxy-N-acetyl-beta-L-altrosamine + acetyl-CoA = UDP-2,4-diacetamido-2,4,6-trideoxy-beta-L-altrose + CoA + H(+) (RHEA:34155)

Swiss-Prot proteins (1 in 1 organisms):
- Helicobacter pylori (strain ATCC 700392 / 26695) (Campylobacter pylori): pseH (O25094)

This is EC 2.3.1.202, UDP-4-amino-4,6-dideoxy-N-acetyl-beta-L-altrosamine N-acetyltransferase.
Class: Transferases (EC 2.-.-.-) > Acyltransferases (EC 2.3.-.-) > Transferring groups other than amino-acyl groups (EC 2.3.1.-)
Comments:
- Isolated from Helicobacter pylori.
- The enzyme is involved in the biosynthesis of pseudaminic acid.
